Relations of Homo sapiens GPX6 in Comparative Toxicogenomics Database, through Pathway Commons
Pathway Commons computed the links between genes from records about chemicals. Many just mean that two genes share a chemical or a treatment in the cited papers.

GPX6 is affected by CGP 52608 [PMID 28238834]; aflatoxin B1 [PMID 27153756]; benzo[a]pyrene [PMID 27901495]; bisphenol A [PMID 31601247]; fulvestrant [PMID 31601247]; quercetin [PMID 22996356].
GPX6 is in a complex with RORA.